A pathway in Homo sapiens.

Interactions (the order is not curated; it follows the arrows of the diagram):
1. DYDC1 binds SH3GL3 (PMID 19545932)
2. DYDC1 binds RSPH1:RSPH3:RSPH9:RSPH4A:RSPH6A:RSPH14:DNAJB13:ROPN1L:NME5:IQUB:Axonemal radial spoke complex 1 (RS1):DYDC1 complex (PMID 23993197)
3. RSPH1:RSPH3:RSPH9:RSPH4A:RSPH6A:RSPH14:DNAJB13:ROPN1L:NME5:IQUB:Axonemal radial spoke complex 1 (RS1):DYDC1 complex -> Spermatogenesis
4. DYDC2 -> Unknown function
5. PRXL2A -| [MAPK signaling pathway] (PMID 26438880)
6. TSPAN14 stimulates ADAM10 (PMID 26668317, 23035126, 26686862)
7. SH2D4B -> Unknown function possibly involved in T-cell signaling
8. NRG3 stimulates ERBB4 (PMID 9275162)
9. GHITM -| AFG3L2 (PMID 36321428)
10. C10orf99 (GPR15LG) binds GPR15 (PMID 28900043, 28936214)
11. CDHR1 binds SUSD2 (PMID 25351403)
12. CDHR1 stimulates MAS1 (PMID 35704588)
13. LRIT2 -> Unknown function
14. LRIT1 -> Unknown function
15. Mg²⁺ is required for MAT1A
16. K⁺ is required for MAT1A
17. (ATP, H₂O, L-methionine) => (Diphosphate, Phosphate, S-adenosyl-L-methionine) (catalysed by MAT1A; Rhea 21080; PMID 10677294)
18. TNFSF11 stimulates NFKB1 (inhibited by PRXL2A; PMID 19951071)
19. K⁺ -> K⁺ [mitochondria] (catalysed by GHITM; PMID 36321428)
20. Ca²⁺ [mitochondria] -> Ca²⁺ (catalysed by GHITM; PMID 36321428, 35912435)
21. H⁺ [mitochondria] -> H⁺ (catalysed by GHITM; PMID 36321428)
22. SIRT4 -| GLUD1 (PMID 16959573)
23. CCSER2 -> Unknown function likely microtubule binding
24. GRID1 binds L-glutamate
25. L-glutamate => 2-oxoglutarate (catalysed by GLUD1; Rhea 15133; PMID 11032875)
26. WAPAL (WAPL) binds PDS5A:PDS5B:WAPAL (WAPL) complex (PMID 26895425)
27. PDS5A:PDS5B:WAPAL (WAPL) complex stimulates SMC3:STAG1:RAD21:Nuclear mitotic cohesin complex:SMC1A complex (PMID 31577909, 26895425)
28. OPN4 binds 11-cis-Retinaldehyde (PMID 15674244)
29. LDB3 binds ACTN2 (PMID 10391924)
30. LDB3 binds PKA (PMID 23996002)
31. LDB3 binds PKC (PMID 10391924)
32. BMPR1A modifies BMP2 (PMID 11263668)
33. BMPR1A modifies SF3B4 (PMID 15351706)
34. BMPR1A binds ZMYND11 (PMID 9663660)
35. BMPR1A -| [WNT signaling] (PMID 15090551)
36. MMRN2 -| VEGFA (PMID 22020326)
37. SNCG binds BUB1B (PMID 14576821)
38. ADIRF stimulates PPARG (PMID 23239344)
39. ADIRF stimulates CEBPA (PMID 23239344)
40. FAM25A -> Unknown function
41. SHLD2 binds SHLD3:SHLD1:MAD2L2:Shieldin complex:SHLD2 complex (PMID 29656893, 29789392)
42. Retinal => 11-cis-Retinaldehyde (catalysed by RGR; PMID 7947717, 10037690)

Also drawn, without a connecting line: LINC00858; MIR346

Genes and proteins (64): LINC00858, MIR346, RSPH1, RSPH3, RSPH9, RSPH4A, RSPH6A, RSPH14, DNAJB13, ROPN1L, NME5, IQUB, DYDC1, SHLD3, MMRN2, PDS5A, CCSER2, SH2D4B, ACTN2, CEBPA, SNCG, BUB1B, SUSD2, GPR15LG, SMC3, SHLD1, MAS1, BMPR1A, STAG1, GHITM, TSPAN14, GLUD1, RAD21, MAT1A, DYDC2, ERBB4, LRIT1, PRXL2A, SMC1A, NRG3, MAD2L2, OPN4, SIRT4, ZMYND11, LDB3, WAPL, SHLD2, BMP2, VEGFA, ADIRF, SF3B4, AFG3L2, PPARG, SH3GL3, GRID1, GPR15, ADAM10, FAM25A, RGR, TNFSF11, LRIT2, NFKB1, PDS5B, CDHR1

Metabolites: K⁺, Ca²⁺, L-glutamate, H⁺, ATP, H₂O, L-methionine, 11-cis-Retinaldehyde, 2-oxoglutarate, Retinal, Mg²⁺, Diphosphate, Phosphate, S-adenosyl-L-methionine

Pathway name: 10q22q23 copy number variation
Homo sapiens pathway, WikiPathways WP5402
Classified as: chromosomal deletion syndrome; disease pathway; chromosomal duplication syndrome

10q22q23 copy number variation syndrome is a rare genetic syndrome caused by a deletion or duplication in the region 10q22q23 of chromosome 10. The exact position (chr10:82,045,472-88,931,651, GRCh37) was taken from Kirov et al. 2014 and literature cited there. Patients usually suffer from developmental delay and psychiatric disorders as well as facial dyspmorphisms, and cardiac abnormalities.

Linked pathways: WNT signaling; MAPK signaling pathway
Diagram labels: dark; light
Notes on components:
- Axonemal radial spoke complex 1 (RS1): complex portal
- 11-cis-Retinaldehyde: 11-cis-retinal
- Retinal: all-trans-retinal
References:
- Austin S et al. (2022) TMBIM5 is the Ca(2+) /H(+) antiporter of mammalian mitochondria. EMBO Rep. PMID 36321428
- Jouannet S et al. (2016) TspanC8 tetraspanins differentially regulate the cleavage of ADAM10 substrates, Notch activation and ADAM10 membrane compartmentalization. Cell Mol Life Sci. PMID 26686862
- Suply T et al. (2017) A natural ligand for the orphan receptor GPR15 modulates lymphocyte recruitment to epithelia. Sci Signal. PMID 28900043
- Zhou Q et al. (1999) Cypher, a striated muscle-restricted PDZ and LIM domain-containing protein, binds to alpha-actinin-2 and protein kinase C. J Biol Chem. PMID 10391924
- Xu Y et al. (2010) PAMM: a redox regulatory protein that modulates osteoclast differentiation. Antioxid Redox Signal. PMID 19951071
- Gupta R et al. (2018) DNA Repair Network Analysis Reveals Shieldin as a Key Regulator of NHEJ and PARP Inhibitor Sensitivity. Cell. PMID 29656893
- Lapinski PE et al. (2009) The T-cell-specific adapter protein family: TSAd, ALX, and SH2D4A/SH2D4B. Immunol Rev. PMID 19909368
- Lorenzon E et al. (2012) MULTIMERIN2 impairs tumor angiogenesis and growth by interfering with VEGF-A/VEGFR2 pathway. Oncogene. PMID 22020326
- Li S et al. (2009) Interaction of SH3P13 and DYDC1 protein: a germ cell component that regulates acrosome biogenesis during spermiogenesis. Eur J Cell Biol. PMID 19545932
- Noy PJ et al. (2016) TspanC8 Tetraspanins and A Disintegrin and Metalloprotease 10 (ADAM10) Interact via Their Extracellular Regions: EVIDENCE FOR DISTINCT BINDING MECHANISMS FOR DIFFERENT TspanC8 PROTEINS. J Biol Chem. PMID 26668317
- Yatskevich S et al. (2019) Organization of Chromosomal DNA by SMC Complexes. Annu Rev Genet. PMID 31577909
- Nishanian TG et al. (2004) Interaction of the BMPR-IA tumor suppressor with a developmentally relevant splicing factor. Biochem Biophys Res Commun. PMID 15351706
- Beckouët F et al. (2016) Releasing Activity Disengages Cohesin's Smc3/Scc1 Interface in a Process Blocked by Acetylation. Mol Cell. PMID 26895425
- Hao W et al. (1999) The endogenous chromophore of retinal G protein-coupled receptor opsin from the pigment epithelium. J Biol Chem. PMID 10037690
- Lin C et al. (2013) Cypher/ZASP is a novel A-kinase anchoring protein. J Biol Chem. PMID 23996002
- Plaitakis A et al. (2000) Nerve tissue-specific (GLUD2) and housekeeping (GLUD1) human glutamate dehydrogenases are regulated by distinct allosteric mechanisms: implications for biologic function. J Neurochem. PMID 11032875
- Nickel J et al. (2001) The crystal structure of the BMP-2:BMPR-IA complex and the generation of BMP-2 antagonists. J Bone Joint Surg Am. PMID 11263668
- Haigis MC et al. (2006) SIRT4 inhibits glutamate dehydrogenase and opposes the effects of calorie restriction in pancreatic beta cells. Cell. PMID 16959573
- Tseng PY et al. (2022) GPR15L is an epithelial inflammation-derived pruritogen. Sci Adv. PMID 35704588
- Kott E et al. (2013) Loss-of-function mutations in RSPH1 cause primary ciliary dyskinesia with central-complex and radial-spoke defects. Am J Hum Genet. PMID 23993197
- Melyan Z et al. (2005) Addition of human melanopsin renders mammalian cells photoresponsive. Nature. PMID 15674244
- Patron M et al. (2022) Regulation of mitochondrial proteostasis by the proton gradient. EMBO J. PMID 35912435
- Ni Y et al. (2013) A Novel pro-adipogenesis factor abundant in adipose tissues and over-expressed in obesity acts upstream of PPARγ and C/EBPα. J Bioenerg Biomembr. PMID 23239344
- Haining EJ et al. (2012) The TspanC8 subgroup of tetraspanins interacts with A disintegrin and metalloprotease 10 (ADAM10) and regulates its maturation and cell surface expression. J Biol Chem. PMID 23035126
- Tomida J et al. (2018) FAM35A associates with REV7 and modulates DNA damage responses of normal and BRCA1-defective cells. EMBO J. PMID 29789392
- Kurozumi K et al. (1998) BRAM1, a BMP receptor-associated molecule involved in BMP signalling. Genes Cells. PMID 9663660
- Guo F et al. (2015) Adipocyte-derived PAMM suppresses macrophage inflammation by inhibiting MAPK signalling. Biochem J. PMID 26438880
- Pan W et al. (2014) CSBF/C10orf99, a novel potential cytokine, inhibits colon cancer cell growth through inducing G1 arrest. Sci Rep. PMID 25351403
- Zhang D et al. (1997) Neuregulin-3 (NRG3): a novel neural tissue-enriched protein that binds and activates ErbB4. Proc Natl Acad Sci U S A. PMID 9275162
- Gupta A et al. (2003) Breast cancer-specific gene 1 interacts with the mitotic checkpoint kinase BubR1. Oncogene. PMID 14576821
- Chamberlin ME et al. (2000) Methionine adenosyltransferase I/III deficiency: novel mutations and clinical variations. Am J Hum Genet. PMID 10677294
- Shen D et al. (1994) A human opsin-related gene that encodes a retinaldehyde-binding protein. Biochemistry. PMID 7947717
- Mishina Y et al. (2004) Bone morphogenetic protein type IA receptor signaling regulates postnatal osteoblast function and bone remodeling. J Biol Chem. PMID 15090551
- Ocón B et al. (2017) A Mucosal and Cutaneous Chemokine Ligand for the Lymphocyte Chemoattractant Receptor GPR15. Front Immunol. PMID 28936214